Target: RPL32
Organism: Homo sapiens
Identifier: P62910
Protein name: Large ribosomal subunit protein eL32

Regulation collected from pathway and interaction resources:
E2F1 (Transcription factor E2F1) activates RPL32 [ACSN, SPIKE; PMID 15897325, 18319725]
MAP3K14 (Mitogen-activated protein kinase kinase kinase 14) acts on RPL32 [PhosphoPoint, SPIKE; PMID 14743216]
MYC (Myc proto-oncogene protein) induces transcription of RPL32 [ENCODE-proximal, RegNetwork, TFactS, TRED, DoRothEA confidence A; PMID 11085504, 11983916]
ETV4 (ETS translocation variant 4) induces transcription of RPL32 [ExTRI, NTNU.Curated; PMID 1321041]
FOXP3 (Forkhead box protein P3) regulates transcription of RPL32 [HTRIdb; PMID 20554955]

Intercellular roles and location: intracellular